Pathway figure: Heme biosynthetic pathway showing component enzymes and porphyrins
Paper: Feline porphyria associated with anemia, severe hepatic disease, and renal calculi. Jonathan J. Schnier, et al. Can Vet J. 2010 Oct;51(10):1146-1151. PMC2942057, F3

Caption: Heme biosynthetic pathway showing component enzymes and porphyrins. Note that non-enzymatic conversion of hydroxylmethylbilane results in accumulation of Type I porphyrin isomers.
